Curated chemical-gene interactions, Comparative Toxicogenomics Database
Organism: Bothrops asper

Effects on cell and tissue processes:
- 2-(2-amino-3-methoxyphenyl)-4H-1-benzopyran-4-one inhibits the reaction [[PLA2G2A protein results in increased prostaglandin secretion] which results in increased secretion of the compound], in Macrophages, Cells, Cultured (PMID 31811862)
- [PLA2G2A protein results in increased prostaglandin secretion] which results in increased secretion of the compound, in Macrophages, Cells, Cultured (PMID 31811862)

Compound: Dinoprostone (MeSH D015232)
